Reaction: CO2 (MNXM13) + (Z)-2-methyl-3-aminoperacrylic acid (MNXM4212) + NH4(+) (MNXM729302) = H(+) (MNXM1) + (Z)-2-methylureidoacrylate peracid (MNXM2585) + H2O (WATER)
Mass and charge balanced.
Compounds:
- CO2 (MNXM13; chebi:16526), CO2, charge 0, SMILES O=C=O
- (Z)-2-methyl-3-aminoperacrylic acid (MNXM4212; chebi:63250), C4H7NO3, charge 0, SMILES C/C(=C/N)C(=O)OO
- NH4(+) (MNXM729302; chebi:28938), H4N, charge 1, SMILES [H][N+]([H])([H])[H]
- H(+) (MNXM1; mnx:PROTON), H, charge 1, SMILES [H+]
- (Z)-2-methylureidoacrylate peracid (MNXM2585; chebi:63249), C5H8N2O4, charge 0, SMILES C/C(=C/NC(N)=O)C(=O)OO
- H2O (WATER; mnx:WATER), H2O, charge 0, SMILES [H]O[H]

The same reaction in each source database:
- KEGG: (Z)-2-Methylureidoacrylate peracid + H2O <=> (Z)-2-Methylperoxyaminoacrylate + CO2 + Ammonia
- ModelSEED: H2O + H+ + (Z)-2-Methylureidoacrylate peracid = CO2 + NH3 + (Z)-2-Methylperoxyaminoacrylate
- ModelSEED: H2O + H+ + (Z)-2-Methylureidoacrylate peracid = CO2 + NH4+ + (Z)-2-Methylperoxyaminoacrylate

Names: (Z)-2-methylureidoacrylate peracid amidohydrolase; R09950; peroxyureidoacrylate/ureidoacrylate amidohydrolase; formyltetrahydrofolate deformylase; ureidoacrylate amidohydrolase
EC numbers: 3.5.1.10 (formyltetrahydrofolate deformylase); 3.5.1.110 (ureidoacrylate amidohydrolase)
Source identifiers: KEGG R09950, ModelSEED rxn16797, ModelSEED rxn47449
MetaNetX MNXR150706
